furfuryl alcohol
Rattus norvegicus, Comparative Toxicogenomics Database, MeSH C012986

Interactions in context:
- SULT1A1 protein results in increased metabolism of furfuryl alcohol (PMID 25370010)
